enviPath rule disubstituted Carbonate > Aryl/alkyl 1-ol + Aryl/alkyl 1-ol: [#6:2]-[#8:1]-[#6](=O)-[#8:4]-[#6:6]>>[#6:2]-[#8:1].[#6:6]-[#8:4]

[#6:2]-[#8:1]-[#6](=O)-[#8:4]-[#6:6]
[#6:2]-[#8:1].[#6:6]-[#8:4]